HIST1H1D: innate immunity interactions
Curated in InnateDB. Organism: Homo sapiens.

RNF2 interacts with HIST1H1D (physical association). coimmunoprecipitation, epithelial cell, prostate gland, PMID 24457600; affinity chromatography technology, PMID 24457600
ZNF662 interacts with HIST1H1D (physical association). anti tag coimmunoprecipitation, epithelial cell, embryonic kidney cell line, PMID 26186194